EC 2.7.11.1: non-specific serine/threonine protein kinase (BRENDA) (part 6 of 28)
Ki in Homo sapiens: 0.00002 mM for ellagic acid [Duncan 2008]; 0.00004 mM for 2-dimethylamino-4,5,6,7-tetrabromo-1H-benzimidazole [Duncan 2008]; 0.000077 mM for TBCA [Duncan 2008]; 0.00017 mM for (5-oxo-5,6-dihydroindolo[1,2-a]quinazolin-7-yl)acetic acid [Duncan 2008]; 0.0004 mM for 4,5,6,7-tetrabromo-1H-benzotriazole [Duncan 2008]; 0.0007 mM for 4,5,6,7-tetrabromobenzimidazole [Duncan 2008]; 0.00074 mM for apigenin [Duncan 2008]; 0.00185 mM for emodin [Duncan 2008]; 0.0045 mM for DRB [Duncan 2008]; 0.000027 mM for biphenyl 2,3',4,5',6-pentakisphosphate (values for inhibition at the PH-domain of PKBalpha are obtained using competition with biotinylated diC8-phosphatidylinositol 3,4-bisphosphate) [Mills 2008]; 0.00008 mM for benzene 1,2,3,4-tetrakisphosphate (values for inhibition at the PH-domain of PKBalpha are obtained using competition with biotinylated diC8-phosphatidylinositol 3,4-bisphosphate) [Mills 2008]; 0.00011 mM for benzene 1,2,4,5-tetrakisphosphate (values for inhibition at the PH-domain of PKBalpha are obtained using competition with biotinylated diC8-phosphatidylinositol 3,4-bisphosphate) [Mills 2008]; 0.00012 mM for D-myo-Inositol 1,3,4,5-tetrakisphosphate (values for inhibition at the PH-domain of PKBalpha are obtained using competition with biotinylated diC8-phosphatidylinositol 3,4-bisphosphate) [Mills 2008]; 0.00022 mM for benzene 1,2,3,5-tetrakisphosphate (values for inhibition at the PH-domain of PKBalpha are obtained using competition with biotinylated diC8-phosphatidylinositol 3,4-bisphosphate) [Mills 2008]; 0.00023 mM for diC8-phosphatidylinositol 3,4,5-trisphosphate (values for inhibition at the PH-domain of PKBalpha are obtained using competition with biotinylated diC8-phosphatidylinositol 3,4-bisphosphate) [Mills 2008]; 0.00059 mM for benzene 1,2,3-trisphosphate (values for inhibition at the PH-domain of PKBalpha are obtained using competition with biotinylated diC8-phosphatidylinositol 3,4-bisphosphate) [Mills 2008]; 0.00061 mM for benzene 1,2,4-trisphosphate (values for inhibition at the PH-domain of PKBalpha are obtained using competition with biotinylated diC8-phosphatidylinositol 3,4-bisphosphate) [Mills 2008]; 0.00218 mM for benzene 1,3,5-trisphosphate (values for inhibition at the PH-domain of PKBalpha are obtained using competition with biotinylated diC8-phosphatidylinositol 3,4-bisphosphate) [Mills 2008]; 0.000015 mM for PF-3758309 (pH and temperature not specified in the publication) [Su 2020]; 0.000039 mM for PF-3758309 (pH and temperature not specified in the publication) [Su 2020]
IC50 in Homo sapiens: 0.00004 mM for ellagic acid [Pagano 2006, Duncan 2008]; 0.0001 mM for 3,8-dibromo-7-hydroxy-4-methyl-2H-chromen-2-one [Pagano 2006]; 0.00014 mM for 2-dimethylamino-4,5,6,7-tetrabromo-1H-benzimidazole [Pagano 2006]; 0.0003 mM for 8-hydroxy-4-methyl-9-nitro-2H-benzo[g]chromen-2-one [Pagano 2006]; 0.00039 mM for (5-oxo-5,6-dihydroindolo[1,2-a]quinazolin-7-yl)acetic acid [Pagano 2006]; 0.0005 mM for 4,5,6,7-tetrabromo-1H-benzotriazole [Pagano 2006]; 0.00011 mM for TBCA [Duncan 2008]; 0.00014 mM for DMAT [Duncan 2008]; 0.00039 mM for IQA [Duncan 2008]; 0.0005 mM for TBB [Duncan 2008]; 0.0005 mM for TBBz [Duncan 2008]; 0.0008 mM for apigenin [Duncan 2008]; 0.002 mM for emodin [Duncan 2008]; 0.013 mM for DRB [Duncan 2008]; 0.000002 mM for (S)-2-(2-aminopyrimidiny-4-yl)-7-(2-fluoroethyl)-1,5,6,7-tetrahydropyrrolo[3,2-c]pyridinione [Swords 2010]; 0.000003 mM for 2-phenyl-5-(pyridin-4-yl)-1H-pyrrole-3-carboxamide [Swords 2010]; 0.000005 mM for 6-(3-chlorophenyl)-4-(1H-indazol-5-yl)pyrimidin-2(1H)-one [Swords 2010]; 0.000007 mM for 2-(2-aminopyrimidin-4-yl)-1,5,6,7-tetrahydro-4H-pyrrolo[3,2-c]pyridin-4-one [Swords 2010]; 0.00001 mM for PHA-767491 [Swords 2010]; 0.001 mM for N-ethyl-3-[[4-(4-methylpiperazin-1-yl)benzoyl]amino]-3a,6a-dihydro-1H-thieno[3,2-c]pyrazole-5-carboxamide (IC50 less than 0.001 mM) [Swords 2010]; 0.0000018 mM for staurosporine (mutant enzyme G2019S) [Anand 2009]; 0.000002 mM for staurosporine (wild type enzyme) [Anand 2009]; 0.0000028 mM for K252a (mutant enzyme G2019S) [Anand 2009]; 0.0000036 mM for K252a (wild type enzyme) [Anand 2009]; 0.000015 mM for Su-11248 (wild type enzyme) [Anand 2009]; 0.000022 mM for JAK3 inhibitor VI (wild type enzyme) [Anand 2009]; 0.000026 mM for Su-11248 (mutant enzyme G2019S) [Anand 2009]; 0.00004 mM for JAK3 inhibitor VI (mutant enzyme G2019S) [Anand 2009]; 0.001922 mM for 3-{3-[4-(1-Methyl-1H-indol-3-yl)-2,5-dioxo-2,5-dihydro-1H-pyrrol-3-yl]-1H-indol-1-yl}propyl carbamimidothioate (mutant enzyme G2019S) [Anand 2009]; 0.002671 mM for 3-{3-[4-(1-Methyl-1H-indol-3-yl)-2,5-dioxo-2,5-dihydro-1H-pyrrol-3-yl]-1H-indol-1-yl}propyl carbamimidothioate (wild type enzyme) [Anand 2009]; 0.000001 mM for MLN8054 (wild type Aurora A kinase) [Aliagas-Martin 2009]; 0.000006 mM for 2-chloro-N-(4-(5-fluoro-2-(4-hydroxyphenylamino)pyrimidin-4-ylamino)phenyl)benzamide (wild type Aurora A kinase) [Aliagas-Martin 2009]; 0.00001 mM for N-(2-chlorophenyl)-4-(5-fluoro-2-(4-hydroxyphenylamino)pyrimidin-4-ylamino)benzamide (wild type Aurora A kinase) [Aliagas-Martin 2009]
IC50 in Homo sapiens: 0.000026 mM for N-(2-chlorophenyl)-4-(2-(4-(2-(4-ethylpiperazin-1-yl)-2-oxoethyl)phenylamino)-5-fluoropyrimidin-4-ylamino)benzamide (wild type Aurora A kinase) [Aliagas-Martin 2009]; 0.000044 mM for 4-(2-(4-(2-(4-acetylpiperazin-1-yl)-2-oxoethyl)phenylamino)-5-fluoropyrimidin-4-ylamino)-N-(2-chlorophenyl)benzamide (wild type Aurora A kinase) [Aliagas-Martin 2009]; 0.000054 mM for N-cyclopropyl-4-(5-fluoro-2-(4-hydroxyphenylamino)pyrimidin-4-ylamino)benzamide (wild type Aurora A kinase) [Aliagas-Martin 2009]; 0.00013 mM for 5-fluoro-N2,N4-bis(4-methoxyphenyl)pyrimidine-2,4-diamine (wild type Aurora A kinase) [Aliagas-Martin 2009]; 0.00068 mM for 5-fluoro-N2,N4-di(m-tolyl)pyrimidine-2,4-diamine (wild type Aurora A kinase) [Aliagas-Martin 2009]; 0.002 mM for N-(2-chlorophenyl)-4-(2-(4-(2-(4-ethylpiperazin-1-yl)-2-oxoethyl)phenylamino)-5-fluoropyrimidin-4-ylamino)benzamide (mutant Aurora A kinase T217E) [Aliagas-Martin 2009]; 0.0028 mM for 4-(2-(4-(2-(4-acetylpiperazin-1-yl)-2-oxoethyl)phenylamino)-5-fluoropyrimidin-4-ylamino)-N-(2-chlorophenyl)benzamide (mutant Aurora A kinase T217E) [Aliagas-Martin 2009]; 0.000019 mM for idelalisib (pH 7.4, 25°C, recombinant enzyme) [Somoza 2015]; 0.0014 mM for N-[5-(4-fluorophenyl)-1H-pyrazol-3-yl]-6,7-dimethoxyquinazolin-4-amine (pH and temperature not specified in the publication) [Karthikeyan 2017]; 0.0016 mM for 6,7-dimethoxy-N-(5-phenyl-1H-pyrazol-3-yl)quinazolin-4-amine (pH and temperature not specified in the publication) [Karthikeyan 2017]; 0.0018 mM for harmine (pH and temperature not specified in the publication) [Karthikeyan 2017]; 0.000022 mM for 3-[(2-[[1-(N,N-dimethylglycyl)-6-methoxy-4,4-dimethyl-1,2,3,4-tetrahydroquinolin-7-yl]amino]-7H-pyrrolo[2,3-d]pyrimidin-4-yl)amino]thiophene-2-carboxamide (pH and temperature not specified in the publication) [Hawkinson 2017]; 0.000031 mM for 2-([5-bromo-2-[2-methoxy-4-(4-methylpiperazin-1-yl)anilino]pyrimidin-4-yl]amino)-N-methylbenzene-1-sulfonamide (pH and temperature not specified in the publication) [Hawkinson 2017]; 0.000037 mM for 2-([5-chloro-2-[2-methoxy-4-(4-methylpiperazin-1-yl)anilino]pyrimidin-4-yl]amino)-N-methylbenzene-1-sulfonamide (pH and temperature not specified in the publication) [Hawkinson 2017]; 0.000047 mM for 3-[(2-[[1-(N,N-dimethylglycyl)-6-methoxy-1,2,3,4-tetrahydroquinolin-7-yl]amino]-7H-pyrrolo[2,3-d]pyrimidin-4-yl)amino]thiophene-2-carboxamide (pH and temperature not specified in the publication) [Hawkinson 2017]; 0.000058 mM for 1-[3-methoxy-4-([6-[2-(propane-2-sulfonyl)anilino]-7H-purin-2-yl]amino)phenyl]piperidin-4-ol (pH and temperature not specified in the publication) [Hawkinson 2017]
IC50 in Homo sapiens: 0.000066 mM for 2-([5-chloro-2-[2-methoxy-4-(1-methylpiperidin-4-yl)anilino]pyrimidin-4-yl]amino)-N-methylbenzene-1-sulfonamide (pH and temperature not specified in the publication) [Hawkinson 2017]; 0.000072 mM for 5-fluoro-2-[(2-[2-methoxy-4-[4-(propan-2-yl)piperazin-1-yl]anilino]-7H-pyrrolo[2,3-d]pyrimidin-4-yl)amino]benzamide (pH and temperature not specified in the publication) [Hawkinson 2017]; 0.00008 mM for 5-chloro-N2-[2-methoxy-4-[4-(4-methylpiperazin-1-yl)piperidin-1-yl]phenyl]-N4-[2-(propane-2-sulfonyl)phenyl]pyrimidine-2,4-diamine (pH and temperature not specified in the publication) [Hawkinson 2017]; 0.000107 mM for 4-fluoro-2-([2-[2-methoxy-4-(1-propylpiperidin-4-yl)anilino]-7H-pyrrolo[2,3-d]pyrimidin-4-yl]amino)benzamide (pH and temperature not specified in the publication) [Hawkinson 2017]; 0.00015 mM for 2,3-difluoro-6-[(2-[2-methoxy-4-[4-(propan-2-yl)piperazin-1-yl]anilino]-7H-pyrrolo[2,3-d]pyrimidin-4-yl)amino]benzamide (pH and temperature not specified in the publication) [Hawkinson 2017]; 0.00023 mM for 5-chloro-N2-[4-[4-(dimethylamino)piperidin-1-yl]-2-methoxyphenyl]-N4-[2-(dimethylphosphoryl)phenyl]pyrimidine-2,4-diamine (pH and temperature not specified in the publication) [Hawkinson 2017]; 0.000247 mM for 3-[(2-[[1-(N,N-dimethylglycyl)-6-methoxy-1,2,3,4-tetrahydroquinolin-7-yl]amino]-7H-pyrrolo[2,3-d]pyrimidin-4-yl)amino]-N-methylpyridine-2-carboxamide (pH and temperature not specified in the publication) [Hawkinson 2017]; 0.00025 mM for 4-fluoro-2-([2-[2-methoxy-4-(1-propylpiperidin-3-yl)anilino]-7H-pyrrolo[2,3-d]pyrimidin-4-yl]amino)benzamide (pH and temperature not specified in the publication) [Hawkinson 2017]; 0.00028 mM for 2-[(2-[5-[(N,N-dimethylglycyl)amino]-2-methoxy-4-methylanilino]-7H-pyrrolo[2,3-d]pyrimidin-4-yl)amino]-6-fluorobenzamide (pH and temperature not specified in the publication) [Hawkinson 2017]; 0.00051 mM for 5-chloro-N4-[2-(dimethylphosphoryl)phenyl]-N2-[2-methoxy-4-[4-(4-methylpiperazin-1-yl)piperidin-1-yl]phenyl]pyrimidine-2,4-diamine (pH and temperature not specified in the publication) [Hawkinson 2017]; 0.00061 mM for 5-chloro-N2-[5-methyl-4-(piperidin-4-yl)-2-[(propan-2-yl)oxy]phenyl]-N4-[2-(propane-2-sulfonyl)phenyl]pyrimidine-2,4-diamine (pH and temperature not specified in the publication) [Hawkinson 2017]; 0.00069 mM for N-[4-(4-aminopiperidin-1-yl)-2-methoxyphenyl]-5-chloro-4-(1H-indol-3-yl)pyrimidin-2-amine (pH and temperature not specified in the publication) [Hawkinson 2017]
IC50 in Homo sapiens: 0.00075 mM for N-[2-([5-chloro-2-[2-methoxy-4-(morpholin-4-yl)anilino]pyrimidin-4-yl]amino)phenyl]methanesulfonamide (pH and temperature not specified in the publication) [Hawkinson 2017]; 0.000963 mM for 2-([5-chloro-2-[4-(piperazin-1-yl)anilino]pyrimidin-4-yl]amino)-N-methylbenzamide (pH and temperature not specified in the publication) [Hawkinson 2017]; 0.0012 mM for N-[(2R)-2,3-dihydroxypropyl]-5-fluoro-2-[(2-[2-methoxy-4-[4-(propan-2-yl)piperazin-1-yl]anilino]-7H-pyrrolo[2,3-d]pyrimidin-4-yl)amino]benzamide (pH and temperature not specified in the publication) [Hawkinson 2017]; 0.0013 mM for 2-[(2-[4-chloro-2-methoxy-5-[(1-propylpiperidin-4-yl)oxy]anilino]-7H-pyrrolo[2,3-d]pyrimidin-4-yl)amino]-6-fluorobenzamide (pH and temperature not specified in the publication) [Hawkinson 2017]; 0.0013 mM for 2-[(2-[[1-(N,N-dimethylglycyl)-5-methoxy-2,3-dihydro-1H-indol-6-yl]amino]-7H-pyrrolo[2,3-d]pyrimidin-4-yl)amino]-6-fluoro-N-methylbenzamide (pH and temperature not specified in the publication) [Hawkinson 2017]; 0.0015 mM for N2-[2-methoxy-4-[4-(propan-2-yl)piperazin-1-yl]phenyl]-N4-(quinolin-5-yl)-7H-pyrrolo[2,3-d]pyrimidine-2,4-diamine (pH and temperature not specified in the publication) [Hawkinson 2017]; 0.0021 mM for 2-fluoro-6-[(2-[2-methoxy-4-[4-(propan-2-yl)piperazin-1-yl]anilino]-7H-pyrrolo[2,3-d]pyrimidin-4-yl)amino]benzoic acid (pH and temperature not specified in the publication) [Hawkinson 2017]; 0.0038 mM for N2-[2-methoxy-4-[4-(4-methylpiperazin-1-yl)piperidin-1-yl]phenyl]-N4-[2-(propane-2-sulfonyl)phenyl]-1,3,5-triazine-2,4-diamine (pH and temperature not specified in the publication) [Hawkinson 2017]; 0.0048 mM for 1-(6-[[4-(2,3-dihydro-1H-indol-1-yl)-7H-pyrrolo[2,3-d]pyrimidin-2-yl]amino]-5-methoxy-2,3-dihydro-1H-indol-1-yl)-2-(dimethylamino)ethan-1-one (pH and temperature not specified in the publication) [Hawkinson 2017]; 0.006 mM for 2-fluoro-6-([2-[(5-methoxy-1-[[4-(propan-2-yl)piperazin-1-yl]acetyl]-2,3-dihydro-1H-indol-6-yl)amino]-7H-pyrrolo[2,3-d]pyrimidin-4-yl]amino)benzamide (pH and temperature not specified in the publication) [Hawkinson 2017]; 0.0062 mM for N-tert-butyl-3-([5-methyl-2-[4-(4-methylpiperazin-1-yl)anilino]pyrimidin-4-yl]amino)benzene-1-sulfonamide (pH and temperature not specified in the publication) [Hawkinson 2017]; 0.0076 mM for 2-([5-chloro-2-[2-methoxy-4-(morpholin-4-yl)anilino]pyrimidin-4-yl]amino)-N-methylbenzamide (pH and temperature not specified in the publication) [Hawkinson 2017]; 0.013 mM for N-[2-([5-fluoro-2-[2-methoxy-4-(morpholin-4-yl)anilino]pyrimidin-4-yl]amino)phenyl]methanesulfonamide (pH and temperature not specified in the publication) [Hawkinson 2017]
IC50 in Homo sapiens: 0.014 mM for 2-[(2-[5-[(N,N-dimethylglycyl)(methyl)amino]-2-methoxy-4-methylanilino]-7H-pyrrolo[2,3-d]pyrimidin-4-yl)amino]-6-fluorobenzamide (pH and temperature not specified in the publication) [Hawkinson 2017]; 0.015 mM for N-[3-([2-[4-(4-acetylpiperazin-1-yl)-2-methoxyanilino]-5-(trifluoromethyl)pyrimidin-4-yl]amino)phenyl]prop-2-enamide (pH and temperature not specified in the publication) [Hawkinson 2017]; 0.062 mM for 1,1'-[(5-chloropyrimidine-2,4-diyl)bis[azanediyl(3-methoxy-4,1-phenylene)piperazine-4,1-diyl]]di(ethan-1-one) (pH and temperature not specified in the publication) [Hawkinson 2017]; 0.000074 mM for AZD-6738 (pH and temperature not specified in the publication) [Rozpedek 2019]; 0.0004 mM for GSK2606414 (pH and temperature not specified in the publication) [Rozpedek 2019]; 0.0009 mM for GSK2656157 (pH and temperature not specified in the publication) [Rozpedek 2019]
KM in Homo sapiens: 0.0093 mM for Lys-Lys-Phe-Asn-Arg-Thr-Leu-Ser-Val-Ala [Zu 1994]; 0.0036 mM for RRRLSSLRA (in vivo PDK1-activated mutant DELTA399-502/T389E (His6-S6K1aII(DELTA AID)-T389E)) [Keshwani 2008]; 0.0037 mM for RRRLSSLRA (in vitro PDK1-activated mutant DELTA399-502/T389E (His6-S6K1aII(DELTA AID)-T389E)) [Keshwani 2008]; 0.0048 mM for ATP (in vitro PDK1-activated mutant DELTA399-502/T389E (His6-S6K1aII(DELTA AID)-T389E)) [Keshwani 2008]; 0.0054 mM for ATP (in vivo PDK1-activated mutant DELTA399-502/T389E (His6-S6K1aII(DELTA AID)-T389E)) [Keshwani 2008]; 0.057 mM for ATP (wild type enzyme) [Anand 2009]; 0.134 mM for ATP (mutant enzyme G2019S) [Anand 2009]
kcat in Homo sapiens: 0.057 s-1 for ATP (in vitro PDK1-activated mutant DELTA399-502/T389E (His6-S6K1aII(DELTA AID)-T389E)) [Keshwani 2008]; 0.057 s-1 for RRRLSSLRA (in vitro PDK1-activated mutant DELTA399-502/T389E (His6-S6K1aII(DELTA AID)-T389E)) [Keshwani 2008]; 0.19 s-1 for ATP (in vivo PDK1-activated mutant DELTA399-502/T389E (His6-S6K1aII(DELTA AID)-T389E)) [Keshwani 2008]; 0.19 s-1 for RRRLSSLRA (in vivo PDK1-activated mutant DELTA399-502/T389E (His6-S6K1aII(DELTA AID)-T389E)) [Keshwani 2008]
Specific activity in Homo sapiens: 0.25 µmol/min/mg (specific activity of an N-terminal His6 affinity tagged catalytic kinase domain construct of the alphaII isoform of S6K1 lacking the autoinhibitory domain (AID) (DELTA399-502/T389E)) [Keshwani 2008]
Function in Homo sapiens: physiological function (protein kinase Balpha is involved in inositol lipid signalling, a pleckstrin homology (PH) domain binds phosphatidylinositol 3,4,5-trisphosphate which is required for PKB phosphorylation and activation) [Mills 2008]; physiological function (PKA activity, without directly phosphorylating P2X(4)R, markedly enhances ATP-stimulated P2X(4)R currents and hence cytosolic Ca2+ signals) [Brown 2010]; physiological function (DAP-kinase is an essential regulator of autophagy, DAP-kinase is a tumor suppressor that mediates several cell death pathways, such as apoptosis and programmed necrosis) [Bialik 2010]; malfunction (downregulation of ZIP kinase is associated with tumor invasion, metastasis and poor prognosis in gastric cancer) [Bi 2009]; physiological function (ZIPK is a tumor suppressor and plays an important role in gastric carcinoma development through its pro-apoptotic function) [Bi 2009]; malfunction (STK11 has been identified as a large-scale deletion in a patient with schizophrenia and Peutz-Jeghers syndrome) [Lee 2010]; physiological function (protein kinase D1 regulates cofilin-mediated F-actin reorganization and cell motility via slingshot, protein kinase D1 inhibits barbed end formation and directed cell migration) [Eiseler 2009]; evolution (human serine/threonine kinase ULK3 is annotated as belonging to unc-51-like family of serine/threonine kinases, but shares similarity with STK36 and dFu proteins) [Maloverjan 2010]; malfunction (kinase-deficient mutants of ULK3 are inactive in regulation of GLI protein activity) [Maloverjan 2010]; physiological function (the serine/threonine kinase ULK3 acts as a positive regulator of Hedgehog pathway and Gli proteins, ULK3 catalytical activity is crucial for its function in SHH pathway, overview. The Hedgehog signaling pathway plays crucial roles in embryonic development and is implicated in tissue homeostasis maintenance and neurogenesis in adults. ULK3 enhances endogenous and overexpressed GLI1 and GLI2 transcriptional activity in cultured cells, and ULK3 kinase activity is required for nuclear translocation of GLI1 from cytosol) [Maloverjan 2010]; evolution (CK1 belongs to the CK1 family of serine/threonine kinases, CK1 is evolutionary conserved within eukaryotes) [Cheong 2011]; metabolism (roles of CK1 in Wnt signaling, detailed overview) [Cheong 2011]; structure of catalytic sites of CK1 isozymes, overview. A spontaneously occurring human mutation of a CK1 priming site in PER2, Ser662, leads to decreased phosphorylation of stabilizing sites in PER2 and accelerated circadian rhythms [Cheong 2011]
Function in Homo sapiens: physiological function (the CK1 family of serine/threonine kinases regulates diverse cellular processes, including circadian rhythms, Wnt signaling, membrane trafficking, cytoskeleton maintenance, DNA replication, DNA damage response, RNA metabolism and parasitic infections, through binding to and phosphorylation a myriad of protein substrates. CK1 isoforms are key regulators of several cellular growth and survival processes, including Wnt and Hedgehog signaling, cell cycle control, DNA repair and apoptosis. CK1 is involved in scaffold binding and kinase regulation in Wnt signaling and circadian rhythms. CK1is itself regulated by posttranslationalmodification, including autophosphorylation. CK1alpha is a essential component of the Wnt/beta-catenin signaling pathway. It binds to axin, and phosphorylates beta-catenin on serine 45, thereby creating a GSK3 recognition site and ultimately causing the degradation of beta-catenin. CK1delta/epsilon are implicated in colon, pancreatic and breast cancer progression via the suppression of apoptosis, regulation of mitotic function, and/or activation of beta-catenin signaling. CK1epsilon is a pro-survival factor in cancer cells in vitro) [Cheong 2011]; metabolism (baicalin triggers autophagy through inhibition of the AKT signaling pathway in T-24 cells, overview) [Lin C.; Tsai S.C.; Tseng M.T.; Peng S.F.; Kuo S.C.; Lin M.W.; Hsu Y.M.; Lee M.R.; Amagaya S.; Huang W.W.; Wu T.S.; Yang J.S. 2013]; physiological function (LKB1 is a key signaling kinase that regulates cellular growth) [Calamaras 2012]; malfunction (Pim-2 short interfering RNA reduces mutiple myeloma cell viability in cocultures with bone marrow stromal cells and osteoclasts. Pim-2 inhibition suppresses mutiple myeloma cell survival, cooperatively with rapamycin) [Asano 2011]; physiological function (upregulation of Pim-2 is an anti-apoptotic mechanism for mutiple myeloma cell survival) [Asano 2011]; malfunction (chemical inhibition, siRNA, and expression of dominant-negative p110alpha are all associated with increased AMPK T172 phosphorylation, whereas expression of constitutively-active p110alpha reduces T172 phosphorylation. Pharmacological inhibition of p110a reduces AMPK S485/491 phosphorylation, while constitutively-active p110alpha increases AMPK S485/491 phosphorylation. In response to oligomycin or serum starvation, AMPK T172 phosphorylation is elevated in p110alpha-deficient myoblasts compared to control myoblasts. p110alpha deficiency modifies AMPK responses to cellular stress) [Matheny 2016]
Function in Homo sapiens: physiological function (AMP-activated protein kinase (AMPK) is a serine/threonine kinase that functions as a sensor of intracellular energy. Activation of AMPK is associated with increased phosphorylation of the alpha-subunit at threonine 172 and decreased phosphorylation at serine 485 in AMPKalpha1 and serine 491 in AMPKalpha2 (S485/491). p110alpha-mediated phosphorylation of AMPKa at S485/491 is Akt-dependent) [Matheny 2016]; malfunction (enzyme silencing suppresses self-renewal, motility, tumorigenesis, and radioresistance of mesenchymal glioma stem cells via a loss of the mesenchymal signature) [Kim 2016]; physiological function (the enzyme binds and phosphorylates the nuclear factor-kappaB regulator IKKalpha, leading to activation of nuclear factor-kappaB signaling in glioma stem cells) [Kim 2016]; physiological function (casein kinase 2 inhibits brown fat formation) [Enerbaeck 2015a]; physiological function (serine-threonine kinase 38 regulates CDC25A stability and the DNA damage-induced G2/M checkpoint) [Fukasawa 2015a]; malfunction (isoproterenol-induced EGFR transactivation is abolished in PI3Kgamma null mutants or through enzyme inhibition by wortmannin or LY-294002) [Watson 2016]; metabolism (the enzyme is involved in isoproterenol-induced EGFR transactivation. PI3K is required for beta2AR-stimulated EGFR transactivation) [Watson 2016]; physiological function (the generation of phosphatidylinositol (3,4,5)-tris-phosphate (PIP3) by the lipid kinase function stabilizes beta2AR-EGFR complexes while the protein kinase activity of PI3K regulates Src activation by direct phosphorylation. Phosphorylation of Src by phosphoinositide 3-kinase regulates beta-adrenergic receptor-mediated EGFR transactivation. EGFR transactivation is a mechanism by which the EGF receptor is stimulated, internalized, and downstream signaling initiated following agonist stimulation by a GPCR, such as the beta-adrenergic receptor. The protein kinase activity of PI3K phosphorylates serine residue 70 on Src to enhance its activity and induce EGFR transactivation following beta-adrenergic receptor stimulation. This additional function for PI3K, whereby Src is a substrate for the protein kinase activity of enzyme PI3K, is of importance since Src plays a key role in pathological and physiological signaling) [Watson 2016]; evolution (the enzyme is a member of the family of phosphatidylinositol-3 kinase-related kinases (PIKKs). All of these can interact with different membrane mimetics and may have different preferences only for membrane properties such as surface charge, curvature, and lipid packing. The FATC domain is shared by all members of the family and plays an important role for the regulation of each PIKK. Sequence conservation of the FATC domain) [Sommer 2013]
Function in Homo sapiens: characterization and comparisons of the interactions with lipids and different membrane mimetics for the FATC domains of human DNA-PKcs, human ATM, human ATR, human SMG-1, and human TRRAP by NMR and CD spectroscopy, overview [Sommer 2013]; physiological function (the enzyme is important for DNA damage response and signaling in the presence of DNA damages) [Sommer 2013]; physiological function (casein kinase 2 activity is important for bluetongue virus replication and for regulating VIB morphology during bluetongue virus infection) [Mohl 2016a]; metabolism (the enzyme is a regulator of the subcellular trafficking and stability of organic anion transporting polypeptide 1A2) [Chan 2016]; metabolism (casein kinase 1 is responsible for the basolateral localization of the Ca2+-activated non-selective cation channel TRPM4) [Cerda 2015a]; malfunction (Blockade of p110alpha by RNA interference or multiple independent PI3K inhibitors not only blocks Ser585 phosphorylation in cytokine-dependent cells and primary human AML blasts, but also results in a block in survival signaling and cell death) [Thomas 2013]; physiological function (phosphoinositide 3-kinase (PI3K) is a dual specificity kinase that is known to be involved in cell survival and malignant transformation, and it is able to phosphorylate both lipid and protein substrates. PI3K protein kinase activity can directly phosphorylate growth factor receptors on human hematopoietic (blood) cells to promote a survival-only response. The protein kinase activity but not the lipid kinase activity of PI3K promotes cytokine-mediated cell survival. It phosphorylates serine residues in the cytoplasmic portion of cytokine receptors to promote hemopoietic cell survival. The PI3K lipid kinase activity is not essential for regulating cell survival) [Thomas 2013]; physiological function (the enzyme regulates hematopoietic stem cell proliferation and survival) [An 2013a]; malfunction (when CK2 is suppressed in white adipocytes, either by RNAi or a pharmacological approach using the CK2 inhibitor CX-4945, there occurs a robust induction of Ucp1 and several other brown selective genes such as Cidea, Cited1, and Elov3. Phosphorylation of class I HDACs, HDAC1 and HDAC2, is strikingly reduced by CK2 inhibition in white adipocytes, consistent with increased browning, since inhibition of class I HDACs is linked to increased expression of PGC1alpha) [Enerbaeck 2015b]; physiological function (casein kinase 2 (CK2) is a suppressor of brown adipocyte formation, role of CK2 as a repressor of browning in adipose tissue, overview. Expression/suppression of CK2 is involved in how adipose tissue regulates its cellular composition of brown versus white adipocytes) [Enerbaeck 2015b]

References:
[Zu 1994] Zu, Y.L.; Wu, F.; Gilchrist, A.; Ai, Y.; Labadia, M.E.; Huang, C.K. The primary structure of a human MAP kinase activated protein kinase 2 (1994), Biochem. Biophys. Res. Commun., 200, 1118-1124.
[Pagano 2006] Pagano, M.A.; Cesaro, L.; Meggio, F.; Pinna, L.A. Protein kinase CK2: a newcomer in the druggable kinome (2006), Biochem. Soc. Trans., 34, 1303-1306.
[Duncan 2008] Duncan, J.S.; Litchfield, D.W. Too much of a good thing: The role of protein kinase CK2 in tumorigenesis and prospects for therapeutic inhibition of CK2 (2008), Biochim. Biophys. Acta, 1784, 33-47.
[Mills 2008] Mills, S.J.; Vandeput, F.; Trusselle, M.N.; Safrany, S.T.; Erneux, C.; Potter, B.V. Benzene polyphosphates as tools for cell signalling: inhibition of inositol 1,4,5-trisphosphate 5-phosphatase and interaction with the pH domain of protein kinase Balpha (2008), ChemBioChem, 9, 1757-1766.
[Keshwani 2008] Keshwani, M.M.; Ross, D.B.; Ragan, T.J.; Harris, T.K. Baculovirus-mediated expression, purification, and characterization of a fully activated catalytic kinase domain construct of the 70 kDa 40S ribosomal protein S6 kinase-1 alphaII isoform (S6K1alphaII) (2008), Protein Expr. Purif., 58, 32-41.
[Brown 2010] Brown, D.A.; Yule, D.I. Protein kinase A regulation of P2X(4) receptors: Requirement for a specific motif in the C-terminus (2010), Biochim. Biophys. Acta, 1803, 275-287.
[Bialik 2010] Bialik, S.; Kimchi, A. Lethal weapons: DAP-kinase, autophagy and cell death DAP-kinase regulates autophagy (2010), Curr. Opin. Cell Biol., 22, 199-205.
[Swords 2010] Swords, R.; Mahalingam, D.; ODwyer, M.; Santocanale, C.; Kelly, K.; Carew, J.; Giles, F. Cdc7 kinase - a new target for drug development (2010), Eur. J. Cancer, 46, 33-40.
[Anand 2009] Anand, V.S.; Reichling, L.J.; Lipinski, K.; Stochaj, W.; Duan, W.; Kelleher, K.; Pungaliya, P.; Brown, E.L.; Reinhart, P.H.; Somberg, R.; Hirst, W.D.; Riddle, S.M.; Braithwaite, S.P. Investigation of leucine-rich repeat kinase 2: enzymological properties and novel assays (2009), FEBS J., 276, 466-478.
[Bi 2009] Bi, J.; Lau, S.H.; Hu, L.; Rao, H.L.; Liu, H.B.; Zhan, W.H.; Chen, G.; Wen, J.M.; Wang, Q.; Li, B.; Guan, X.Y. Downregulation of ZIP kinase is associated with tumor invasion, metastasis and poor prognosis in gastric cancer (2009), Int. J. Cancer, 124, 1587-1593.
[Lee 2010] Lee, C.H.; Liu, C.M.; Wen, C.C.; Chang, S.M.; Hwu, H.G. Genetic copy number variants in sib pairs both affected with schizophrenia (2010), J. Biomed. Sci., 17, 2-2.
[Aliagas-Martin 2009] Aliagas-Martin, I.; Burdick, D.; Corson, L.; Dotson, J.; Drummond, J.; Fields, C.; Huang, O.W.; Hunsaker, T.; Kleinheinz, T.; Krueger, E.; Liang, J.; Moffat, J.; Phillips, G.; Pulk, R.; Rawson, T.E.; Ultsch, M.; Walker, L.; Wiesmann, C.; Zhang, B.; Zhu, B.Y.; Cochran, A.G. A class of 2,4-bisanilinopyrimidine Aurora A inhibitors with unusually high selectivity against Aurora B (2009), J. Med. Chem., 52, 3300-3307.
[Eiseler 2009] Eiseler, T.; Doeppler, H.; Yan, I.K.; Kitatani, K.; Mizuno, K.; Storz, P. Protein kinase D1 regulates cofilin-mediated F-actin reorganization and cell motility via slingshot (2009), Nat. Cell Biol., 11, 545-556.
[Maloverjan 2010] Maloverjan, A.; Piirsoo, M.; Michelson, P.; Kogerman, P.; Osterlund, T. Identification of a novel serine/threonine kinase ULK3 as a positive regulator of Hedgehog pathway (2010), Exp. Cell Res., 316, 627-637.
[Cheong 2011] Cheong, J.; Virshup, D. Casein kinase 1: complexity in the family (2011), Int. J. Biochem. Cell Biol., 43, 465-469.
[Lin C.; Tsai S.C.; Tseng M.T.; Peng S.F.; Kuo S.C.; Lin M.W.; Hsu Y.M.; Lee M.R.; Amagaya S.; Huang W.W.; Wu T.S.; Yang J.S. 2013] Lin C.; Tsai S.C.; Tseng M.T.; Peng S.F.; Kuo S.C.; Lin M.W.; Hsu Y.M.; Lee M.R.; Amagaya S.; Huang W.W.; Wu T.S.; Yang J.S. AKT serine/threonine protein kinase modulates baicalin-triggered autophagy in human bladder cancer T24 cells (2013), Int. J. Oncol., 42, 993-1000.
[Calamaras 2012] Calamaras, T.; Lee, C.; Lan, F.; Ido, Y.; Siwik, D.; Colucci, W. Post-translational modification of serine/threonine kinase LKB1 via adduction of the reactive lipid species 4-hydroxy-trans-2-nonenal (HNE) at lysine residue 97 directly inhibits kinase activity (2012), J. Biol. Chem., 287, 42400-42406.
[Asano 2011] Asano, J.; Nakano, A.; Oda, A.; Amou, H.; Hiasa, M.; Takeuchi, K.; Miki, H.; Nakamura, S.; Harada, T.; Fujii, S.; Kagawa, K.; Endo, I.; Yata, K.; Sakai, A.; Ozaki, S.; Matsumoto, T.; Abe, M. The serine/threonine kinase Pim-2 is a novel anti-apoptotic mediator in myeloma cells (2011), Leukemia, 25, 1182-1188.
[Matheny 2016] Matheny, R.W.; Geddis, A.V.; Abdalla, M.N.; Leandry, L.A. Phosphatidylinositol 3-kinase p110alpha mediates phosphorylation of AMP-activated protein kinase in myoblasts (2016), Biochem. Biophys. Res. Commun., 469, 1117-1122.
[Kim 2016] Kim, S.; Ezhilarasan, R.; Phillips, E.; Gallego-Perez, D.; Sparks, A.; Taylor, D.; Ladner, K.; Furuta, T.; Sabit, H.; Chhipa, R.; Cho, J.; Mohyeldin, A.; Beck, S.; Kurozumi, K.; Kuroiwa, T.; Iwata, R.; Asai, A.; Kim, J.; Sulman, E.; Cheng, S.; Lee, L.; Na Serine/threonine kinase MLK4 determines mesenchymal identity in glioma stem cells in an NF-kappaB-dependent manner (2016), Cancer Cell, 29, 201-213.
[Enerbaeck 2015a] Enerbaeck, S. Casein kinase 2 - A kinase that inhibits brown fat formation (2015), Cell Metab., 22, 958-959.
[Fukasawa 2015a] Fukasawa, T.; Enomoto, A.; Miyagawa, K. Serine-threonine kinase 38 regulates CDC25A stability and the DNA damage-induced G2/M checkpoint (2015), Cell. Signal., 27, 1569-1575.
[Watson 2016] Watson, L.J.; Alexander, K.M.; Mohan, M.L.; Bowman, A.L.; Mangmool, S.; Xiao, K.; Naga Prasad, S.V.; Rockman, H.A. Phosphorylation of Src by phosphoinositide 3-kinase regulates beta-adrenergic receptor-mediated EGFR transactivation (2016), Cell. Signal., 28, 1580-1592.
[Sommer 2013] Sommer, L.; Schaad, M.; Dames, S. NMR- and circular dichroism-monitored lipid binding studies suggest a general role for the FATC domain as membrane anchor of phosphatidylinositol 3-kinase-related kinases (PIKK) (2013), J. Biol. Chem., 288, 20046-20063.
[Somoza 2015] Somoza, J.R.; Koditek, D.; Villasenor, A.G.; Novikov, N.; Wong, M.H.; Liclican, A.; Xing, W.; Lagpacan, L.; Wang, R.; Schultz, B.E.; Papalia, G.A.; Samuel, D.; Lad, L.; McGrath, M.E. Structural, biochemical, and biophysical characterization of idelalisib binding to phosphoinositide 3-kinase delta (2015), J. Biol. Chem., 290, 8439-8446.
[Mohl 2016a] Mohl, B.; Roy, P. Cellular casein kinase 2 and protein phosphatase 2A modulate replication site assembly of bluetongue virus (2016), J. Biol. Chem., 291, 14566-14574.
[Chan 2016] Chan, T.; Cheung, F.; Zheng, J.; Lu, X.; Zhu, L.; Grewal, T.; Murray, M.; Zhou, F. Casein kinase 2 is a novel regulator of the human organic anion transporting polypeptide 1A2 (OATP1A2) trafficking (2016), Mol. Pharm., 13, 144-154.
[Cerda 2015a] Cerda, O.; Caceres, M.; Park, K.; Leiva-Salcedo, E.; Romero, A.; Varela, D.; Trimmer, J.; Stutzin, A. Casein kinase-mediated phosphorylation of serine 839 is necessary for basolateral localization of the Ca2+-activated non-selective cation channel TRPM4 (2015), Pflugers Arch., 467, 1723-1732.
[Thomas 2013] Thomas, D.; Powell, J.A.; Green, B.D.; Barry, E.F.; Ma, Y.; Woodcock, J.; Fitter, S.; Zannettino, A.C.; Pitson, S.M.; Hughes, T.P.; Lopez, A.F.; Shepherd, P.R.; Wei, A.H.; Ekert, P.G.; Guthridge, M.A. Protein kinase activity of phosphoinositide 3-kinase regulates cytokine-dependent cell survival (2013), PLoS Biol., 11, e1001515.
[An 2013a] An, N.; Lin, Y.; Mahajan, S.; Kellner, J.; Wang, Y.; Li, Z.; Kraft, A.; Kang, Y. Pim1 serine/threonine kinase regulates the number and functions of murine hematopoietic stem cells (2013), Stem Cells, 31, 1202-1212.
[Enerbaeck 2015b] Enerbaeck, S. Casein kinase 2 - a kinase that inhibits brown fat formation (2015), Cell Metab., 22, 958-959 .
[Karthikeyan 2017] Karthikeyan, C.; Jharia, P.; Waiker, D.; Nusbaum, A.; Amawi, H.; Kirwen, E.; Christman, R.; Arudra, S.; Meijer, L.; Tiwari, A.; Trivedi, P. N-(1H-Pyrazol-3-yl)quinazolin-4-amines as a novel class of casein kinase 1delta/epsion inhibitors synthesis, biological evaluation and molecular modeling studies (2017), Bioorg. Med. Chem. Lett., 27, 2663-2667 .
[Hawkinson 2017] Hawkinson, J.; Sinville, R.; Mudaliar, D.; Shetty, J.; Ward, T.; Herr, J.; Georg, G. Potent pyrimidine and pyrrolopyrimidine inhibitors of testis-specific serine/threonine kinase 2 (TSSK2) (2017), ChemMedChem, 12, 1857-1865 .
[Rozpedek 2019] Rozpedek, W.; Pytel, D.; Nowak-Zdunczyk, A.; Lewko, D.; Wojtczak, R.; Diehl, J.; Majsterek, I. Breaking the DNA damage response via serine/threonine kinase inhibitors to improve cancer treatment (2019), Curr. Med. Chem., 26, 1425-1445 .
[Su 2020] Su, Y.; Song, P.; Wang, H.; Hu, B.; Wang, J.; Cheng, M. Precise design of highly isoform-selective p21-activated kinase 4 inhibitors computational insights into the selectivity mechanism through molecular dynamics simulation and binding free energy calculation (2020), J. Biomol. Struct. Dyn., 38, 3825-3837 .